probable glycosyl transferase (PA4819)

Organism: Pseudomonas aeruginosa PAO1
Location: Cytoplasmic Membrane
Specific function: transferase activity, transferring glycosyl groups